Operon: yhhA
Organism: Escherichia coli K-12 MG1655
Source: RegulonDB 14.5
Location: 3586943-3587383, forward strand
Promoter sequences: the transcription start is the capital letter

Genes in order:
1. yhhA (b3448): DUF2756 domain-containing protein YhhA

Transcription units:
- yhhA; activated by ppGpp. Weak evidence.
